Hydrocodone Action Pathway (SMP0000411, PW000417)

Organism: Homo sapiens
Category: Metabolite Pathway / Drug Action

Description:
Hydrocodone (also known as Vicodin or Norco) is analgesic that can bind to mu-type opioid receptor to activate associated G-protein in the sensory neurons of central nervous system (CNS), which will reduce the level of intracellular cAMP by inhibiting adenylate cyclase. The binding of hydrocodone will eventually lead to reduced pain because of decreased nerve conduction and release of neurotransmitter. Hyperpolarization of neuron is caused by inactivation of calcium channels and activation of potassium channels via facilitated by G-protein.

Reactions:
1. Transport: Potassium [Cytoplasm] => Potassium [Extracellular Space]; transporter: Nicotinic Acetylcholine Receptor (CHRNB2, CHRNA4), Voltage Gated Potassium Channel (KCND2, KCNIP2)
2. Transport: Sodium [Extracellular Space] => Sodium [Cytoplasm]; transporter: Sodium channel (SCN10A, SCN1B), Nicotinic Acetylcholine Receptor (CHRNB2, CHRNA4)
3. Transport: Calcium [Extracellular Space] => Calcium [Cytoplasm]; transporter: L type Calcium channel (CACNA2D2, CACNB1, CACNA1A), Nicotinic Acetylcholine Receptor (CHRNB2, CHRNA4), Glutamate receptor ionotropic (GRIN3A, GRIN2A, GRIN1)
4. Transport: Norepinephrine => Norepinephrine [Extracellular Space]
5. Transport: Sodium [Extracellular Space] + Norepinephrine [Extracellular Space] => Norepinephrine + Sodium; transporter: Sodium-dependent noradrenaline transporter (SLC6A2)
6. Transport: Serotonin => Serotonin [Extracellular Space]
7. Transport: Sodium [Extracellular Space] + Serotonin [Extracellular Space] => Serotonin + Sodium; transporter: Sodium-dependent serotonin transporter (SLC6A4)
8. Transport: Sodium [Extracellular Space] + Dopamine [Extracellular Space] => Dopamine + Sodium; transporter: Sodium-dependent dopamine transporter (SLC6A3)
9. Transport: Dopamine => Dopamine [Extracellular Space]
10. Adenosine triphosphate [Neuron, Cytoplasm] + Water [Neuron, Cytoplasm] + 3 Sodium [Neuron, Cytoplasm] + 2 Potassium [Neuron, Extracellular Space] => Adenosine diphosphate [Neuron, Cytoplasm] + Phosphate [Neuron, Cytoplasm] + 3 Sodium [Neuron, Extracellular Space] + 2 Potassium [Neuron, Cytoplasm]; catalyst: Sodium/potassium ATPase (ATP1A3, ATP1A2, FXYD2, ATP1B3, ATP1A4, ATP1B2, ATP1B1, ATP1A1) in Cell Membrane; EC 3.6.3.9
11. Pro-opiomelanocortin (POMC) => Beta-endorphin (POMC); catalyst: Neuroendocrine convertase 2 (PCSK2); EC 3.4.21.94
12. Transport: Beta-endorphin (POMC) => Beta-endorphin (POMC) [Extracellular Space]

Regulation:
Activation (+): Norepinephrine activation of Alpha-1A adrenergic receptor; Alpha-1A adrenergic receptor (ADRA1A) [Cell Membrane]; Norepinephrine [Extracellular Space]
Activation (+): Dopamine activation of dopamine receptor; Dopamine [Extracellular Space]; D(1A) dopamine receptor (DRD1) [Cell Membrane]
Activation (+): Hydrocodone inhibitinion of Mu-type opioid receptor; Hydrocodone; Mu-type opioid receptor (OPRM1) [Cell Membrane]
Activation (+): Beta-Endorphin activation of Mu-Type Receptor; Beta-endorphin (POMC) [Extracellular Space]; Mu-type opioid receptor (OPRM1) [Cell Membrane]
Activation (+): Serotonin activate of 5-hydroxytryptamine receptor 1A; 5-hydroxytryptamine receptor 1A (HTR1A) [Cell Membrane]; Serotonin [Extracellular Space]

Linked pathways:
Hydrocodone inhibitinion of Mu-type opioid receptor; Beta-Endorphin activation of Mu-Type Receptor; Serotonin activate of 5-hydroxytryptamine receptor 1A; Norepinephrine activation of Alpha-1A adrenergic receptor; Dopamine activation of dopamine receptor

Proteins:
Sodium/potassium-transporting ATPase subunit alpha-3 (ATP1A3, P13637); Alpha-1A adrenergic receptor (ADRA1A, P35348); Glutamate [NMDA] receptor subunit 3A (GRIN3A, Q8TCU5); Sodium channel subunit beta-1 (SCN1B, Q07699); ATPase, (Na+)/K+ transporting, beta 4 polypeptide (B7ZKV8); Beta-endorphin (POMC, P01203); Sodium channel protein type 10 subunit alpha (SCN10A, Q9Y5Y9); Sodium/potassium-transporting ATPase subunit gamma (FXYD2, P54710); Sodium/potassium-transporting ATPase subunit beta-3 (ATP1B3, P54709); Sodium-dependent noradrenaline transporter (SLC6A2, P23975); Neuroendocrine convertase 2 (PCSK2, P16519); Neuronal acetylcholine receptor subunit alpha-4 (CHRNA4, P43681); Pro-opiomelanocortin (POMC, P01189); D(1A) dopamine receptor (DRD1, P21728); Neuronal acetylcholine receptor subunit beta-2 (CHRNB2, P17787); Sodium-dependent serotonin transporter (SLC6A4, P31645); Sodium/potassium-transporting ATPase subunit beta-1 (ATP1B1, P05026); Sodium/potassium-transporting ATPase subunit beta-2 (ATP1B2, P14415); Sodium/potassium-transporting ATPase subunit alpha-4 (ATP1A4, Q13733); Sodium/potassium-transporting ATPase subunit alpha-1 (ATP1A1, P05023); Voltage-dependent calcium channel subunit alpha-2/delta-2 (CACNA2D2, Q9NY47); Sodium-dependent dopamine transporter (SLC6A3, Q01959); Voltage-dependent P/Q-type calcium channel subunit alpha-1A (CACNA1A, O00555); Mu-type opioid receptor (OPRM1, P35372); Glutamate [NMDA] receptor subunit zeta-1 (GRIN1, Q05586); 5-hydroxytryptamine receptor 1A (HTR1A, P08908); Voltage-dependent L-type calcium channel subunit beta-1 (CACNB1, Q02641); Kv channel-interacting protein 2 (KCNIP2, Q9NS61); Glutamate [NMDA] receptor subunit epsilon-1 (GRIN2A, Q12879); Potassium voltage-gated channel subfamily D member 2 (KCND2, Q9NZV8); Sodium/potassium-transporting ATPase subunit alpha-2 (ATP1A2, P50993)

Metabolites:
Adenosine diphosphate; Adenosine triphosphate; Calcium; Dopamine; Hydrocodone; Norepinephrine; Phosphate; Potassium; Serotonin; Sodium; Water

References:
PMID 18443637, PMID 7905839, PMID 7957926, PMID 7891175, PMID 11176968, PMID 10049321, PMID 8898206, PMID 1385409, PMID 1309651, PMID 7916667, PMID 9880589, PMID 10766861, PMID 10762351, PMID 9839820, PMID 16641997, PMID 21248752, PMID 7851891